Organism: Homo sapiens

Complexes listed under this subunit:
Tap42p/Sit4p/Rrd1p complex: PPP6C, [this subunit], PTPA [Compleat; PMID 15689491]
HT_DM_Cluster14: TK2, FCHSD2, CYP3A4, CYP3A5, CYP3A7, TBXAS1, HMGCS2, [this subunit], HMGCS1, MORF4L2, ATG4D, FCHSD1, ATG4A, NRGN, NUDCD1, SLC22A12, MLST8, SIL1, CYP3A43, MORF4L1, SLC22A13, SAMHD1, ATG4B [Compleat; PMID 22036573]

Subunit: IGBP1